Organism: Corynebacterium glutamicum (strain ATCC 13032 / DSM 20300 / JCM 1318 / BCRC 11384 / CCUG 27702 / LMG 3730 / NBRC 12168 / NCIMB 10025 / NRRL B-2784 / 534)

Member: Polyprenol-phosphate-mannose--protein mannosyltransferase, gene pmt (Cgl0890), UniProt Q8NRZ6, EC 2.4.1.-
  Location: Cell membrane; Multi-pass membrane protein
  Function: Protein O-mannosyltransferase that catalyzes the transfer of a single mannose residue from a polyprenol phospho-mannosyl lipidic donor to the hydroxyl group of selected serine and threonine residues in acceptor proteins.
  Evidence for the pathway: by similarity

Pathway: protein glycosylation (protein modification) in Corynebacterium glutamicum (strain ATCC 13032 / DSM 20300 / JCM 1318 / BCRC 11384 / CCUG 27702 / LMG 3730 / NBRC 12168 / NCIMB 10025 / NRRL B-2784 / 534).
